a cardiolipin (cpd40126) in ModelSEED biochemistry

formula C13H16O17P2R4, charge -2; SMILES *C(=O)OC[C@H](COP(=O)([O-])OCC(O)COP(=O)([O-])OC[C@@H](COC(*)=O)OC(*)=O)OC(*)=O

Synonyms: 1',3'-bis(1,2-diacyl-sn-glycero-3-phospho)-sn-glycerol (2-); 1',3'-bis(1,2-diacyl-sn-glycero-3-phospho)-sn-glycerol(2-); a diphosphatidylglycerol (2-); a diphosphatidylglycerol(2-); diphosphatidylglycerol(2-)

ChEBI 62237

Formed in:
- 2 Phosphatidylglycerol <=> Glycerol + a cardiolipin (rxn50005)
- Phosphatidylglycerol + a CDP-1,2-diacyl-sn-glycerol <=> CMP + H+ + a cardiolipin (rxn50115)
- a 1,2-diacyl-sn-glycero-3-phosphocholine + 1'-[1,2-diacyl-sn-glycero-3-phospho],3'-[1-acyl-sn-glycero-3-phospho]-glycerol <=> a 1-acyl-sn-glycero-3-phosphocholine + a cardiolipin (rxn50231)
- an acyl-CoA + 1'-[1,2-diacyl-sn-glycero-3-phospho],3'-[1-acyl-sn-glycero-3-phospho]-glycerol <=> CoA + a cardiolipin (rxn50427)
- a 1,2-diacyl-sn-glycero-3-phosphoethanolamine + 1'-[1,2-diacyl-sn-glycero-3-phospho],3'-[1-acyl-sn-glycero-3-phospho]-glycerol <=> a cardiolipin + a 1-acyl-sn-glycero-3-phosphoethanolamine (rxn50428)
- a cardiolipin [inside] <=> a cardiolipin [outside] (rxn50856)
- Phosphatidylglycerol + a 1,2-diacyl-sn-glycero-3-phosphoethanolamine <=> Aminoethanol + a cardiolipin (rxn51637)
- 2 1'-[1,2-diacyl-sn-glycero-3-phospho],3'-[1-acyl-sn-glycero-3-phospho]-glycerol <=> a cardiolipin + 1',3'-bis-[1-acyl-sn-glycero-3-phospho]-glycerol (rxn56396)
Consumed in:
- H2O + a cardiolipin <=> Carboxylic acid + 1'-[1,2-diacyl-sn-glycero-3-phospho],3'-[1-acyl-sn-glycero-3-phospho]-glycerol (rxn50116)
- H2O + a cardiolipin <=> H+ + Phosphatidylglycerol + a 1,2-diacyl-sn-glycero-3-phosphate (rxn51986)